Pathway figure: Possible signaling mechanisms of ectopic osteogenesis in skeletal muscles
Paper: The Survey of Cells Responsible for Heterotopic Ossification Development in Skeletal Muscles—Human and Mouse Models. Łukasz Pulik, et al. Cells. 2020 Jun;9(6):1324. PMC7349686, F2
Automatic matches of the figure's words to Homo sapiens gene names (unchecked): TAB1, SMAD5, SMAD1, SMAD2, SMAD3, CTNNB1, SMAD4, HDAC4, HDAC5, RUNX2, TGFA, ID1

Caption: Possible signaling mechanisms of ectopic osteogenesis in skeletal muscles. BMPs bind to homomeric type II receptors which phosphorylate homomeric type I receptor and induce SMAD-dependent and SMAD-independent signaling. In the SMAD-dependent signaling SMADs 1, 5 or 8 complex with SMAD4 and translocate to the nucleus where recruit RUNX2 and other co-factors to regulate osteogenic gene expression. TGFβ binds to complex of two TGFβ types I receptors (TβRI) and two type II receptors (TβRII), which phosphorylate each other and induce SMAD-dependent and SMAD-independent signaling. In the SMAD-dependent signaling activated SMAD2/3 form complex with SMAD4. Complex translocates to the nucleus where recruits co-factors and regulates target gene expression. Activated SMAD3 recruits HDACs which inhbit RUN2 activity. In the SMAD-independent pathway, regardless of the ligand bind to the receptors, TAK1 recruits TAB1 to initiate p38 MAPK or ERK1/2 MAPK signaling cascade. MAPK phosphorylates and activates RUNX2, DLX5, and OSX transcription factors. Activation of TLR singaling pathways by PAMPs and DAMPs lead to activation of nuclear factor-kappaB (NF-κB), which controls the expression of an array of inflammatory cytokine genes and BMPs. WNTs bind to Frizzled (Fzd) receptors and activate the canonical WNT pathway which leads to accumulation of β-catenin in the cytoplasm. β-catenin is translocated to the nucleus where forms complex with TCF1 which acts as transcriptional activator of Runx2. Low level of oxygen (hypoxia) induces the mTOR pathway. HIF1α, a downstream intermediate in mTOR signaling, is a key transcriptional regulator of the cellular response to hypoxia. It forms complex with HIF1β and as HIF1 enters to the nuclei where regulates target gene expression.
